Caption: The proposed biosynthetic pathways of hypericin. The biosynthesis of hypericin and its protoforms using emodin (1) and emodin anthrone (2) as precursors is represented on the left side with green colored arrows. The localization of compounds is represented in blue color according to our previous work []. The biosynthesis of skyrin (7) and proposed hypericin (6) production through skyrin (7) as a precursor is represented on the right with violet arrows []. Our present work reports for the first time, the occurrence and spatial distribution of skyrin (7) and its precursors in Hypericum leaves concomitant to hypericin (6), its protoforms (3–5), as well as its previously proposed precursors emodin (1) and emodin anthrone (2).
Paper: MALDI-HRMS Imaging Maps the Localization of Skyrin, the Precursor of Hypericin, and Pathway Intermediates in Leaves of Hypericum Species. Bharadwaj Revuru, et al. Molecules. 2020 Sep;25(17):3964. PMC7504759, F1
Pathway figure: Proposed biosynthetic pathways of hypericin
